Pathway figure: Copper transport and regulation in Schizosaccharomyces pombe
Paper: Copper transport and regulation in Schizosaccharomyces pombe. Jude Beaudoin, et al. Biochem Soc Trans. ;41(6):1679-1686. PMC4871122, F1
Automatic matches of the figure's words to Homo sapiens gene names (unchecked): COX17, SCO1, SOD1

Caption: Copper is reduced from Cu2+ to Cu+ by a putative cell-surface reductase. It is then transported across the plasma membrane by a heteroprotein complex formed by the Ctr4 and Ctr5 proteins. There is a mutual dependence between Ctr4 and Ctr5 because trafficking of either protein to the cell surface requires concomitant trafficking of its partner. Results obtained in yeasts S. pombe and S. cerevisiae, in addition to comparison of sequence homology with S. cerevisiae chaperones, suggest that copper chaperones in fission yeast include Atx1, Pccs and Cox17. Atx1 carries copper to Ccc2, a P-type ATPase in the Golgi membrane that pumps copper into the secretory pathway where it can be incorporated into newly synthesized copper proteins. Atx1 is also involved in the delivery of copper to Cao1. In the mitochondrion, Cox17 delivers copper to Cco via Sco1 and presumably Cox1101. Pccs shuttles copper to Sod1 in the cytosol. When the pool of cytoplasmic copper is depleted, Ctr6 participates in copper efflux from the vacuole, providing copper to cytosolic copper-dependent enzymes. In response to copper deficiency, Cuf1 is localized in the nucleus where it binds to CuSEs and activates transport of copper by inducing expression of ctr4+, ctr5+ and ctr6+ genes. In contrast, in cells undergoing a shift from low to sufficient copper concentrations, Cuf1 translocates from the nucleus to the cytoplasm. Brown, putative reductase; blue, Ctr4/Ctr5; orange, Atx1, Ccc2 and Cao1; green, Cox17, Cox1101, Sco1 and cytochrome c oxidase; yellow, Pccs and Sod1; purple, Ctr6; red, Cuf1.
